Caption: The mevalonate pathway ().
Paper: Competition between a sterol biosynthetic enzyme and tRNA modification in addition to changes in the protein synthesis machinery causes altered nonsense suppression. Ann L. Benko, et al. Proc Natl Acad Sci U S A. 2000 Jan 4;97(1):61-66. PMC26616, Figure 1
Pathway figure: The mevalonate pathway ()
